YGL185C (SGD:S000003153)
GO-CAM causal activity model. Organism: Saccharomyces cerevisiae S288C.

Annotated activities:
- YGL185C has no recorded biological process [no data found: GO_REF:0000015]
- YGL185C has oxidoreductase activity, acting on the CH-OH group of donors, NAD or NADP as acceptor [mutant phenotype: PMID 17173333]
- YGL185C has phosphoglycerate dehydrogenase activity [sequence similarity: PMID 12525494]
Other statements:
- YGL185C (located in cytoplasm) [high throughput direct assay: PMID 14562095]